Organism: Homo sapiens
Source: OmniPath curated transcription factor targets

Targets, with the resources that list them (7):
- CCNA2 (cyclin A2): CollecTRI, DoRothEA, TRRUST; PMID 21084391
- CCND1 (cyclin D1): CollecTRI, DoRothEA, ExTRI, GEREDB, NTNU.Curated, TRRUST; PMID 17412698, 21084391
- CDK4 (cyclin dependent kinase 4): CollecTRI, DoRothEA, TRRUST; PMID 21084391
- CDKN1A (cyclin dependent kinase inhibitor 1A): CollecTRI, DoRothEA, TRRUST; PMID 21084391
- CEBPA (CCAAT enhancer binding protein alpha): CollecTRI, SIGNOR; PMID 26893351
- CTNNB1 (catenin beta 1): CollecTRI, DoRothEA, TRRUST; PMID 21084391
- TP53 (tumor protein p53): CollecTRI, DoRothEA, JASPAR, TRRUST; PMID 21084391

Transcription factor: SOX6 (SRY-box transcription factor 6)
